Pathway: 7-cyano-7-deazaguanine biosynthesis
Organism: Pseudomonas aeruginosa (strain UCBPP-PA14)

Class: Purine metabolism

Member: 7-cyano-7-deazaguanine synthase, gene queC (PA14_51670), UniProt Q02ID8, EC 6.3.4.20
  7-carboxy-7-carbaguanine + NH4(+) + 2 ATP => 7-cyano-7-carbaguanine + 2 AMP + 2 diphosphate + 2 H(+) [RHEA:27982]
  7-carboxy-7-carbaguanine + ATP + H(+) => 7-carboxyadenylyl-7-carbaguanine + diphosphate [RHEA:85175]
  7-carboxyadenylyl-7-carbaguanine + NH4(+) => 7-amido-7-carbaguanine + AMP + 2 H(+) [RHEA:85179]
  7-amido-7-carbaguanine + ATP => 7-iminomethyladenylyl-7-carbaguanine + diphosphate [RHEA:85183]
  7-iminomethyladenylyl-7-carbaguanine => 7-cyano-7-carbaguanine + AMP + H(+) [RHEA:85187]
  Cofactors: Zn(2+)
  Function: Catalyzes the ATP-dependent conversion of 7-carboxy-7-deazaguanine (CDG) to 7-cyano-7-deazaguanine (preQ(0)).
  Evidence for the pathway: by sequence model
